Pathway figure: Integrated model for FPR participation in the soxRS response of E
Paper: The Flavoenzyme Ferredoxin (Flavodoxin)-NADP(H) Reductase Modulates NADP(H) Homeostasis during the soxRS Response of Escherichia coli. Adriana R. Krapp, et al. J Bacteriol. 2002 Mar;184(5):1474-1480. PMC134851, F4

Caption: Integrated model for FPR participation in the soxRS response of E. coli. At least part of the FPR protective action is proposed to be related to its ability to oxidize the NADPH pool, since NADPH accumulation during the oxidative stress condition might favor propagation of active oxygen species such as · OH through the reduction of Fe3+ and other transition metals (). FPR is not required for regulation of the soxRS response, although depletion of the electron source might contribute to SoxR activation (see below). Under conditions of normal aerobic growth, a reductive pathway presumably involving a SoxR reductase () maintains the SoxR dimer in a reduced inactive state (SoxRred). During oxidative stress, the dimer is converted into the transcriptionally active form with oxidized iron-sulfur centers (SoxRox). Both forms of SoxR bind to the soxS promoter, but only the interaction of SoxRox stimulates transcription (arrow with plus symbol). SoxS then activates expression of the other members of the regulon, including FPR, glucose-6-phosphate dehydrogenase (G6PDH), flavodoxin I (FldI), and Mn-dependent SOD. The balance between SoxRox and SoxRred will be biased toward SoxR oxidation whenever electrons are drained from the cellular pool of reduced metabolites. Factors affecting this balance comprise inactivation of key enzymes involved in NADPH synthesis (G6PDH) and the accumulation of chemicals or proteins causing the oxidation or destruction of reduced metabolites. The latter class includes oxygen-centered radicals such as superoxide or nitric oxide, redox cycling compounds such as MV, and electron acceptor proteins and enzymes such as FldI, desulfoferrodoxin, or FPR.
